PCCB
Organism: Homo sapiens
Identifier: P05166
Protein name: Propionyl-CoA carboxylase beta chain, mitochondrial

Regulation collected from pathway and interaction resources:
- MYC (Myc proto-oncogene protein) activates PCCB [SPIKE; PMID 17093053]
- Binding partners, no direction known: PCCA [DIP, HINT, HPRD, IntAct; PMID 20725044, 33961781, 11749052]; PCCB [HINT, HPRD; PMID 11749052]

Intercellular roles and location: extracellular, intracellular, receptor